Class: nuclear hormone receptor

Ligands:
compound 111 [PMID: 37918435] (agonist; pEC50 6.8; human; PMID 37918435)

Target: Neuron-derived orphan receptor 1
Family: 4A. Nerve growth factor IB-like receptors
Genes: human NR4A3; mouse Nr4a3; rat Nr4a3